Hypoxic stress and hypoxia-inducible factors in leukemias
Hypoxic stress and hypoxia-inducible factors in leukemias. Daniela Magliulo, et al. Front Oncol. 2022;12:973978. PMC9435438, F1

Oxygen-sensing regulatory pathway of HIF1α and HIF2α. A schematic view of HIF1α and HIF2α regulation via the action of oxygen sensors prolyl hydroxylases (PHDs) and factor inhibiting HIF (FIH). (A) PHD and FIH are HIFα hydroxylases that require iron (Fe2+) and ascorbate as co-factors and utilize 2-oxoglutarate and molecular oxygen as co-substrates of their enzymatic reaction, with the release of CO2 and succinate as waste products. In the presence of oxygen, these enzymes catalyze hydroxylation of HIF1α and HIF2α at proline (P) and asparagine (N) residues respectively, thus provoking a dual effect: PHDs cause HIFα polyubiquitination and degradation by the proteasome, while FIH inhibits binding of co-activators like CREB-binding protein (CBP) and p300 to the HIF transcriptional complex. (B) In conditions of oxygen scarcity, the activities of PHDs and FIH are inhibited and HIFα subunits become stabilized, dimerize with HIF1β and bind hypoxia responsive elements (HREs) within the regulatory regions of specific target genes to activate their transcription. (C) HIFα factors may also recognize HREs in the minus DNA strand (reverse HRE, rHRE) thus allowing recruitment of histone methyltransferases or deacetylases (EZH2 and HDAC1) and provoking epigenetic silencing and transcriptional repression.
